KEGG pathway: alpha-Linolenic acid metabolism

29 reactions in ModelSEED biochemistry, ordered through shared intermediates.

1. rxn02441 | 8-[(1R,2R)-3-oxo-2-{(Z)-pent-2-enyl}cyclopentyl]octanoate:NADP+ 4-oxidoreductase | NADP + OPC-8:0 <=> NADPH + H+ + 12-OPDA | EC 1.3.1.42
2. rxn04012 | S-adenosyl-L-methionine:jasmonate O-methyltransferase | S-Adenosyl-L-methionine + Jasmonate <=> S-Adenosyl-homocysteine + Methyl jasmonate | EC 2.1.1.141
3. rxn07649 | R07859 | H2O + Lecithin <=> 2-Lysolecithin + Linolenate | EC 3.1.1.4
4. rxn07651 | R07861 | O2 + Linolenate + AH2 <=> 2 H2O + A + Stearidonic acid | EC 1.14.19.-
5. rxn07650 | R07860 | H2O + Lecithin <=> 3-Lysolecithin + Linolenate | EC 3.1.1.32
6. rxn07654 | R07864 | O2 + Linolenate => 9(S)-HPOT | EC 1.13.11.-, 1.13.11.12, 1.13.11.58
7. rxn07655 | R07865 | 9(S)-HPOT => H2O + 9,10-EOT | EC 4.2.1.92
8. rxn07656 | R07866 | 9,10-EOT => 10-OPDA
9. rxn07677 | R07887 | ATP + CoA + OPC-8:0 <=> PPi + AMP + OPC8-CoA | EC 6.2.1.-; dG'0 -3.2 +/- 1.6 kcal/mol (dGPredictor)
10. rxn07679 | R07889 | 3-Hydroxy-OPC8-CoA <=> H2O + trans-2-Enoyl-OPC8-CoA | EC 4.2.1.17, 4.2.1.74; dG'0 0.6 +/- 0.4 kcal/mol (eQuilibrator)
11. rxn07678 | R07888 | FADH2 + trans-2-Enoyl-OPC8-CoA => FAD + OPC8-CoA | EC 1.3.3.6
12. rxn07680 | R07890 | NAD + 3-Hydroxy-OPC8-CoA <=> NADH + H+ + 3-Oxo-OPC8-CoA | EC 1.1.1.211, 1.1.1.35; dG'0 6.4 +/- 0.3 kcal/mol (eQuilibrator)
13. rxn07681 | R07891 | Acetyl-CoA + OPC6-CoA <=> CoA + 3-Oxo-OPC8-CoA | EC 2.3.1.16; dG'0 7.4 +/- 0.4 kcal/mol (eQuilibrator)
14. rxn07683 | R07893 | 3-Hydroxy-OPC6-CoA <=> H2O + trans-2-Enoyl-OPC6-CoA | EC 4.2.1.17, 4.2.1.74; dG'0 0.6 +/- 0.4 kcal/mol (eQuilibrator)
15. rxn07682 | R07892 | FADH2 + trans-2-Enoyl-OPC6-CoA => FAD + OPC6-CoA | EC 1.3.3.6
16. rxn07684 | R07894 | NAD + 3-Hydroxy-OPC6-CoA <=> NADH + H+ + 3-Oxo-OPC6-CoA | EC 1.1.1.211, 1.1.1.35; dG'0 6.4 +/- 0.3 kcal/mol (eQuilibrator)
17. rxn07685 | R07895 | Acetyl-CoA + OPC4-CoA <=> CoA + 3-Oxo-OPC6-CoA | EC 2.3.1.16; dG'0 7.4 +/- 0.4 kcal/mol (eQuilibrator)
18. rxn07687 | R07897 | 3-Hydroxy-OPC4-CoA <=> H2O + trans-2-Enoyl-OPC4-CoA | EC 4.2.1.17, 4.2.1.74; dG'0 0.6 +/- 0.4 kcal/mol (eQuilibrator)
19. rxn07686 | R07896 | FADH2 + trans-2-Enoyl-OPC4-CoA => FAD + OPC4-CoA | EC 1.3.3.6
20. rxn07688 | R07898 | NAD + 3-Hydroxy-OPC4-CoA <=> NADH + H+ + 3-Oxo-OPC4-CoA | EC 1.1.1.211, 1.1.1.35; dG'0 6.4 +/- 0.3 kcal/mol (eQuilibrator)
21. rxn07689 | R07899 | Acetyl-CoA + (+)-7-Isojasmonic acid CoA <=> CoA + 3-Oxo-OPC4-CoA | EC 2.3.1.16; dG'0 7.4 +/- 0.4 kcal/mol (eQuilibrator)
22. rxn07692 | R07902 | H2O + (+)-7-Isojasmonic acid CoA => CoA + H+ + (+)-7-Isojasmonic acid | EC 3.2.1.-; dG'0 -7.0 +/- 0.4 kcal/mol (eQuilibrator)
23. rxn02442 | (9Z)-(13S)-12,13-Epoxyoctadeca-9,11,15-trienoate isomerase | 12,13(S)-EOT => 12-OPDA | EC 5.3.99.6
24. rxn07653 | (9Z,11E,15Z)-(13S)-hydroperoxyoctadeca-9,11,15-trienoate 12,13-hydro-lyase [(9Z,15Z)-(13S)-12,13-epoxyoctadeca-9,11,15-trienoate-forming] | 13(S)-HPOT => H2O + 12,13(S)-EOT | EC 4.2.1.92
25. rxn07657 | (8E)-9-[(1E,3Z,6Z)-nona-1,3,6-trien-1-yloxy]non-8-enoate synthase | 9(S)-HPOT => H2O + Colnelenic acid | EC 4.2.1.121
26. rxn07658 | R07868 | 9(S)-HPOT => 9-Oxononanoic acid + 3,6-Nonadienal
27. rxn07659 | R07869 | O2 + Linolenate => 13(S)-HPOT | EC 1.13.11.12
28. rxn07660 | R07870 | 13(S)-HPOT => 3-Hexenal + 12-Oxo-9(Z)-dodecenoic acid | EC 4.2.1.M17, 4.2.1.M19
29. rxn07662 | R07872 | 12-Oxo-9(Z)-dodecenoic acid <=> Traumatin | EC 5.3.3.-; dG'0 -0.0 +/- 0.0 kcal/mol (eQuilibrator)